Organism: Homo sapiens
EC: 4.4.1.17
Location: Mitochondrion inner membrane (Potential)
General function: Involved in holocytochrome-c synthase activity
Specific function: Links covalently the heme group to the apoprotein of cytochrome c (By similarity).
Domains: Cyto_heme_lyase (PF01265)

Reactions
Holocytochrome c = apocytochrome c + Heme (experimental data)
Cytochrome c = Apocytochrome c + Heme (experimental data; R02480)

Pathways
Porphyrin and chlorophyll metabolism (map00860)

Associated metabolites
Heme

Gene Ontology
Biological process: organ morphogenesis; oxidation-reduction process
Cellular component: mitochondrial inner membrane
Component: mitochondrion; intracellular membrane-bounded organelle; membrane-bounded organelle; organelle
Function: carbon-sulfur lyase activity; holocytochrome-c synthase activity; lyase activity; catalytic activity
Molecular function: metal ion binding; holocytochrome-c synthase activity

References
PMID 14702039, PMID 15489334, PMID 8661044, PMID 9674913, PMID 17033964

Protein: Cytochrome c-type heme lyase (gene HCCS, UniProt P53701, HMDBP01765, locus Xp22.3); also called CCHL, Holocytochrome c-type synthase